Caption: After synthesis and processing in the parasite ER budding vesicles are generated (StepA1 and B1), that fuse with the parasite plasma membrane (PPM) (Step A2 and B2), new vesicles are released (StepA3 and B3), that deliver proteins to the PTEX for export across the parasitophorous vacuole membrane (PVM) (StepA4 and B4). Trafficking may occur in the form of double membrane vesicles (DMVs) (C). RIFIN proteins are transported to Maurer’s cleft either in the form of vesicles or soluble protein complexes (StepA5), while the exact pathway for STEVORs remains elusive (StepB5), Proteins transiently localize to MCs before they are transported to the iRBC membrane possibly by vesicles treadmilling on actin filaments (Step6). Brown threads represent actin filaments.
Paper: ‘2TM proteins’: an antigenically diverse superfamily with variable functions and export pathways. Jasweer Kaur, et al. PeerJ. 2018;6:e4757. PMC5951124, F4
Pathway figure: ‘2TM proteins’: an antigenically diverse superfamily with variable functions and export pathways
